MNXR187496: malonyl-S-ACP:biotin-protein carboxyltransferase

Reaction: N(6)-biotinyl-L-lysine residue + a malonyl-[holo malonate decarboxylase acyl-carrier protein] = Malonate-Decarboxylases-Acetyl-Form
Not balanced or not checked.
Compounds:
- N(6)-biotinyl-L-lysine residue (MNXM145588; chebi:83144), C16H26N4O3S*2, charge 0, SMILES [*]N[C@@H](CCCCNC(=O)CCCC[C@@H]1SC[C@@H]2NC(=O)N[C@@H]21)C([*])=O
- a malonyl-[holo malonate decarboxylase acyl-carrier protein] (MNXM7505; metacycM:Malonate-Decarboxylases-Malonyl-Form), C32H45N8O24P3S*2, charge -4, SMILES [*]N[C@@H](COP(=O)([O-])OC[C@H]1O[C@H](O[C@@H]2[C@H](O)[C@@H](COP(=O)([O-])OP(=O)([O-])OCC(C)(C)[C@@H](O)C(=O)NCCC(=O)NCCSC(=O)CC(=O)[O-])O[C@H]2N2C=NC3=C2N=CN=C3N)[C@H](O)[C@@H]1O)C([*])=O
- Malonate-Decarboxylases-Acetyl-Form (MNXM730567; seedM:cpd27487), C31H47N8O22P3S*2, charge -2, SMILES [*][NH2+][C@@H](COP(=O)([O-])OC[C@H]1O[C@H](O[C@@H]2[C@H](O)[C@@H](COP(=O)([O-])OP(=O)([O-])OCC(C)(C)[C@@H](O)C(=O)NCCC(=O)NCCSC(C)=O)O[C@H]2N2C=NC3=C(N)N=CN=C32)[C@H](O)[C@@H]1O)C([*])=O
EC numbers: 2.1.3.10 (malonyl-S-ACP:biotin-protein carboxyltransferase)

The same reaction in each source database:
- ModelSEED rxn47536: Biotinylated-MadF-Proteins + Malonate-Decarboxylases-Malonyl-Form = Malonate-Decarboxylases-Acetyl-Form
